Pathway figure: Proposed mechanisms by which chronic hyperammonemia increases TNF-a in neurons and glial cells
Paper: Sustained hyperammonemia induces TNF-a IN Purkinje neurons by activating the TNFR1-NF-κB pathway. Tiziano Balzano, et al. J Neuroinflammation. 2020;17:70. PMC7035786, F12
Candidate Mus musculus genes, from OCR of the figure and alias matching: Traf2, Tradd, Rip

Caption: Proposed mechanisms by which chronic hyperammonemia increases TNF-a in neurons and glial cells. a Chronic hyperammonemia induces the activation of microglia and astrocytes in the white matter of the cerebellum. Activated glial cells increase the nuclear translocation of NF-kB, which induces the transcription of pro-inflammatory TNF-a. Glial TNF-a binds to the TNFR1 receptor in Purkinje cells, leading to the activation of the NF-kB pathway and TNF-a synthesis in these neurons. b Peripheral treatment with infliximab reduces glial cell activation and TNF-a synthesis, which prevents the activation of the NF-KB pathway and TNF-a synthesis in Purkinje neurons. Finally, ex vivo treatment of cerebellar slices from hyperammonemic rats with R7050 shows that TNF-a synthesis in glial cells and neurons is mediated by the activation of the TNFR1-TRAD/RIP1-NF-κB pathway
